Relations of Homo sapiens LINC02605 in Comparative Toxicogenomics Database, through Pathway Commons

LINC02605 is affected by S-(1,2-dichlorovinyl)-L-cysteine [PMID 35811015]; lipopolysaccharide [PMID 35811015].